VPS52: pathway-derived functional interactions
Reactome functional interaction network. Organism: Homo sapiens.

VPS52 is acted on by [activation] RAB43.
VPS52 is functionally linked, without direction, to [same complex, shared input] ARFRP1, ARL1, COG1, COG2, COG3, COG4, COG5, COG6, COG7, COG8, GCC1, GCC2, GOLGA1, GOLGA4, IGF2R, M6PR, RAB6A, RAB9A, RABEPK, RGP1, RIC1, STX10, STX16, STX6, SYS1, TMF1, VAMP3, VAMP4, VTI1A.
VPS52 is functionally linked, without direction, to [same complex] VPS51, VPS53, VPS54.